Curated chemical-gene interactions, Comparative Toxicogenomics Database
Organism: Rattus norvegicus

Effects on cell and tissue processes:
- the compound inhibits the reaction [Paraquat results in increased lipid catabolic process], in Brain (PMID 22289031)

Compound: M40401 (MeSH C426066)
